oryzalexin E synthase
EC 1.14.14.122
Class: Oxidoreductases > Acting on paired donors, with incorporation or reduction of molecular oxygen > With reduced flavin or flavoprotein as one donor, and incorporation of one atom of oxygen into the other donor
Systematic name: ent-sandaracopimaradien-3beta-ol,[reduced NADPH---hemoprotein reductase]:oxygen oxidoreductase (oryzalexin-E-forming)
Also called: CYP76M6

[Reaction]
- ent-sandaracopimaradien-3beta-ol + [reduced NADPH---hemoprotein reductase] + O2 = oryzalexin E + [oxidized NADPH---hemoprotein reductase] + H2O

[Reactions in KEGG]
- ent-Sandaracopimaradien-3beta-ol + [Reduced NADPH---hemoprotein reductase] + Oxygen <=> Oryzalexin E + [Oxidized NADPH---hemoprotein reductase] + H2O (R11657)

[Substrates]
- ent-sandaracopimaradien-3beta-ol; [reduced NADPH---hemoprotein reductase]; O2

[Products]
- oryzalexin E; [oxidized NADPH---hemoprotein reductase]; H2O

[Pathways]
- Diterpenoid biosynthesis (map00904)
- Biosynthesis of secondary metabolites (map01110)

[Comment]
- A cytochrome P-450 (heme-thiolate) protein. Isolated from Oryza sativa (rice). Oryzalexin E is a phytoalexin.

[Orthologs]
- oryzalexin E synthase (CYP76M6, K21718)

[History]
- EC 1.14.14.122 created 2014 as EC 1.14.13.192, transferred 2018 to EC 1.14.14.122

[References]
- Wu Y et al. Picking sides: distinct roles for CYP76M6 and CYP76M8 in rice oryzalexin biosynthesis. Biochem J 454:209-16 (2013) PMID:23795884
